A human signalling or metabolic network element (an asterisk marks a variant)

Definition:
(NS3,NS4A) -| MAVS

Steps:
1. (NS3,NS4A) inhibits MAVS.

Perturbants:
K22273 (NS3)  NS3; HCV serine protease NS3
K22274 (NS4A)  NS4A; HCV non-structural protein 4A

Genes:
MAVS; mitochondrial antiviral signaling protein (GeneID 57506)

Name of this network: HCV NS3/4A to RIG-I-like receptor signaling pathway
KEGG network element N00271, Homo sapiens
Type: Pathogen

Network maps:
RLR signaling (nt06519)
Hepatocellular carcinoma (nt06263)
Hepatitis C virus (HCV) (nt06163)

Pathways:
Hepatitis C (hsa05160)

Diseases:
Hepatocellular carcinoma (H00048)

References:
Lemon SM. Induction and evasion of innate antiviral responses by hepatitis C virus. J Biol Chem 285:22741-7 (2010) doi:10.1074/jbc.R109.099556
Horner SM and Gale M Jr. Regulation of hepatic innate immunity by hepatitis C virus. Nat Med 19:879-88 (2013) doi:10.1038/nm.3253
Ortega-Prieto AM and Dorner M. Immune Evasion Strategies during Chronic Hepatitis B and C Virus Infection. Vaccines (Basel) 5:E24 (2017) doi:10.3390/vaccines5030024
Yang DR and Zhu HZ. Hepatitis C virus and antiviral innate immunity: who wins at tug-of-war? World J Gastroenterol 21:3786-800 (2015) doi:10.3748/wjg.v21.i13.3786
